Curated chemical-gene interactions, Comparative Toxicogenomics Database
Organism: Homo sapiens

Interactions in context:
- [the compound results in decreased chemical synthesis of Histamine] which results in decreased expression of CD40 protein (PMID 11306145)
- [the compound results in decreased chemical synthesis of Histamine] which results in decreased expression of PTPRC protein (PMID 11306145)

Compound: alpha-fluoromethylhistamine (MeSH C054284)
